Reaction: Acyl-CoA + 1-Acyl-sn-glycero-3-phosphocholine <-> Coenzyme A + Phosphatidylcholine (SABIO-RK)

Rattus norvegicus: 1-acylglycerophosphocholine O-acyltransferase (EC 2.3.1.23). Source: METABOLISM OF GLYCEROLIPIDS. VI. SPECIFICITIES OF ACYL COENZYME A: PHOSPHOLIPID ACYLTRANSFERASES (PMID 14299609).
  - 1-Acyl-sn-glycero-3-phosphocholine + Acyl-CoA => Coenzyme A + Phosphatidylcholine; tissue liver; pH 7.9; concentration(Acyl-CoA) 0.05 M, Km(1-Acyl-sn-glycero-3-phosphocholine) 2e-05 M, concentration(unknown compound) 1.5 mg/ml
Saccharomyces cerevisiae: 1-acylglycerophosphocholine O-acyltransferase (EC 2.3.1.23).
  - 1-Acyl-sn-glycero-3-phosphocholine + Acyl-CoA => Phosphatidylcholine + Coenzyme A; rate law Michaelis-Menten; pH 7.4, 30 °C; concentration(Acyl-CoA) 0 to 5e-05 M, Km(Acyl-CoA) 8.9e-07 ± 2.5e-07 M, Vmax 8.733e-06 mol s^-1 g^-1